Curated chemical-gene interactions, Comparative Toxicogenomics Database
Organism: organism not stated

Interactions in context:
- the compound binds to and results in decreased activity of TACR3 protein (PMID 19500601)

Compound: SB 222200 (MeSH C109112)
